Equation: D-tryptophan + malonyl-CoA = N(2)-malonyl-D-tryptophan + CoA + H(+)
Left side:
- D-tryptophan [D-tryptophan zwitterion]: CHEBI:57719; formula C11H12N2O2, charge 0; SMILES [NH3+][C@H](Cc1c[nH]c2ccccc12)C(=O)[O-]
- malonyl-CoA [malonyl-CoA(5−)]: CHEBI:57384; formula C24H33N7O19P3S, charge -5; SMILES CC(C)(COP(=O)([O-])OP(=O)([O-])OC[C@H]1O[C@@H](n2cnc3c(N)ncnc32)[C@H](O)[C@@H]1OP(=O)([O-])[O-])[C@@H](O)C(=O)NCCC(=O)NCCSC(=O)CC(=O)[O-]
Right side:
- N(2)-malonyl-D-tryptophan [N2-(carboxylatoacetyl)-D-tryptophanate(2−)]: CHEBI:57549; formula C14H12N2O5, charge -2; SMILES O=C([O-])CC(=O)N[C@H](Cc1c[nH]c2ccccc12)C(=O)[O-]
- CoA [coenzyme A(4−)]: CHEBI:57287; formula C21H32N7O16P3S, charge -4; SMILES CC(C)(COP(=O)([O-])OP(=O)([O-])OC[C@H]1O[C@@H](n2cnc3c(N)ncnc32)[C@H](O)[C@@H]1OP(=O)([O-])[O-])[C@@H](O)C(=O)NCCC(=O)NCCS
- H(+) [hydron]: CHEBI:15378; formula H, charge 1; SMILES [H+]
Reaction SMILES (left to right): [NH3+][C@H](CC1=CNC2=C1C=CC=C2)C(=O)[O-].CC(C)(COP(=O)([O-])OP(=O)([O-])OC[C@H]1O[C@@H](N2C=NC3=C2N=CN=C3N)[C@H](O)[C@@H]1OP(=O)([O-])[O-])[C@@H](O)C(=O)NCCC(=O)NCCSC(=O)CC(=O)[O-]>>O=C([O-])CC(=O)N[C@H](CC1=CNC2=C1C=CC=C2)C(=O)[O-].CC(C)(COP(=O)([O-])OP(=O)([O-])OC[C@H]1O[C@@H](N2C=NC3=C2N=CN=C3N)[C@H](O)[C@@H]1OP(=O)([O-])[O-])[C@@H](O)C(=O)NCCC(=O)NCCS.[H+]
Status: approved, chemically balanced.

Literature: PMID:6497391

Enzyme classification: EC 2.3.1.112, D-tryptophan N-malonyltransferase
Gene Ontology function: GO:0047836 D-tryptophan N-malonyltransferase activity
Cross-references: MetaCyc D-TRYPTOPHAN-N-MALONYLTRANSFERASE-RXN; KEGG R02482
Rhea entry RHEA:23320.
